Source: MetaCyc pathway diagram

Processes:
1. H2O + arg <=> urea + L-ornithine
   catalysed by: arginase 1 (needs or is activated by Mn2+, L-ornithine) (inhibited by D-octopine, L-canavanine, lys, L-homoarginine, L-arginino-succinate); RocF (needs or is activated by Mn2+) (inhibited by L-ornithine); arginase; ArcA (needs or is activated by arg, Mn2+) (inhibited by agmatine, putrescine, L-ornithine); ARG1; arginase 2 (needs or is activated by Mn2+ [mitochondrial matrix]) (inhibited by pro [mitochondrial matrix], L-citrulline [mitochondrial matrix], L-norvaline [mitochondrial matrix], borate [mitochondrial matrix], leu [mitochondrial matrix], val [mitochondrial matrix], ile [mitochondrial matrix])
2. L-ornithine => pro + ammonium
   catalysed by: ArcB (needs or is activated by NAD+) (inhibited by O2, iodoacetate); ArcB (needs or is activated by NAD+, arg)

This is the pathway L-arginine degradation VII (arginase 3 pathway)

Identifier: ARG-GLU-PWY
